Anisindione Predicted Metabolism Pathway new (PW175970)

Organism: Homo sapiens
Category: Metabolic

Proteins:
Cytochrome P450 3A4 (CYP3A4, P08684)

Compounds and other labels in the diagram:
Anisindione; Liver

Description:
Metabolites of Anisindione are predicted with biotransformer.

References:
PMID 35536252